Class: protein

Ligands:
Z55627844 (inhibitor, inhibition; pIC50 5.4; human; PMID 40667230)

Target: regulator of G-protein signaling 14
Family: R12 family
Genes: human RGS14; mouse Rgs14; rat Rgs14